Mycotoxin biosynthesis in Aspergillus fischeri (strain ATCC 1020 / DSM 3700 / CBS 544.65 / FGSC A1164 / JCM 1740 / NRRL 181 / WB 181) (Neosartorya fischeri)

Class: Mycotoxin biosynthesis

Member: Nonribosomal peptide synthetase ftmA, gene ftmA, UniProt A1DA59, EC 6.3.3.-
  L-proline + L-tryptophan + 2 ATP = brevianamide F + 2 AMP + 2 diphosphate + 2 H(+) [RHEA:35935]
  Function: Nonribosomal peptide synthetase; part of the gene cluster that mediates the biosynthesis of fumitremorgins (FTs), indole alkaloids that carry not only intriguing chemical structures, but also interesting biological and pharmacological activities (PubMed:23109474). The biosynthesis of fumitremorgin-type alkaloids begins by condensation of the two amino acids L-tryptophan and L-proline to brevianamide F, catalyzed by the non-ribosomal peptide synthetase ftmPS/ftmA (By similarity). Brevianamide F is then prenylated by the prenyltransferase ftmPT1/ftmB in the presence of dimethylallyl diphosphate, resulting in the formation of tryprostatin B. The three cytochrome P450 monooxygenases, ftmP450-1/ftmC, ftmP450-2/ftmE and ftmP450-3/ftmG, are responsible for the conversion of tryprostatin B to 6-hydroxytryprostatin B, tryprostatin A to fumitremorgin C and fumitremorgin C to 12,13-dihydroxyfumitremorgin C, respectively. The methyltransferase ftmMT/ftmD then methylates 6-hydroxytryprostatin B to produce tryprostatin A. FtmPT2/ftmH catalyzes the prenylation of 12,13-dihydroxyfumitre-morgin C in the presence of dimethylallyl diphosphate, resulting in the formation of fumitremorgin B. Fumitremorgin B is further converted to verruculogen by ftmOx1/ftmF via the insertion of an endoperoxide bond between the two prenyl moieties. Finally, verruculogen is further converted to fumitremorgin A by the verruculogen prenyltransferase ftmPT3 (Probable).
  Evidence for the pathway: by similarity
Member: Tryprostatin B synthase ftmB, gene ftmB, UniProt A1DA62, EC 2.5.1.106
  brevianamide F + dimethylallyl diphosphate = tryprostatin B + diphosphate [RHEA:35939]
  Function: Brevianamide F prenyltransferase; part of the gene cluster that mediates the biosynthesis of fumitremorgins (FTs), indole alkaloids that carry not only intriguing chemical structures, but also interesting biological and pharmacological activities (PubMed:23109474). Within the pathway, ftmPT1/ftmB prenylates brevianamide F in the presence of dimethylallyl diphosphate, resulting in the formation of tryprostatin B (By similarity). The biosynthesis of fumitremorgin-type alkaloids begins by condensation of the two amino acids L-tryptophan and L-proline to brevianamide F, catalyzed by the non-ribosomal peptide synthetase ftmPS/ftmA. Brevianamide F is then prenylated by the prenyltransferase ftmPT1/ftmB in the presence of dimethylallyl diphosphate, resulting in the formation of tryprostatin B. The three cytochrome P450 monooxygenases, ftmP450-1/ftmC, ftmP450-2/ftmE and ftmP450-3/ftmG, are responsible for the conversion of tryprostatin B to 6-hydroxytryprostatin B, tryprostatin A to fumitremorgin C and fumitremorgin C to 12,13-dihydroxyfumitremorgin C, respectively. The methyltransferase ftmMT/ftmD then methylates 6-hydroxytryprostatin B to produce tryprostatin A. FtmPT2/ftmH catalyzes the prenylation of 12,13-dihydroxyfumitre-morgin C in the presence of dimethylallyl diphosphate, resulting in the formation of fumitremorgin B. Fumitremorgin B is further converted to verruculogen by ftmOx1/ftmF via the insertion of an endoperoxide bond between the two prenyl moieties. Finally, verruculogen is further converted to fumitremorgin A by the verruculogen prenyltransferase ftmPT3 (Probable).
  Evidence for the pathway: by similarity
Member: Tryprostatin B 6-hydroxylase ftmC, gene ftmC, UniProt A1DA60, EC 1.14.14.118
  tryprostatin B + reduced [NADPH--hemoprotein reductase] + O2 = 6-hydroxytryprostatin B + oxidized [NADPH--hemoprotein reductase] + H2O + H(+) [RHEA:35955]
  Cofactors: heme
  Location: Membrane; Multi-pass membrane protein
  Evidence for the pathway: by similarity
Member: Fumitremorgin C synthase ftmE, gene ftmE, UniProt A1DA63, EC 1.14.19.71
  tryprostatin A + reduced [NADPH--hemoprotein reductase] + O2 = fumitremorgin C + oxidized [NADPH--hemoprotein reductase] + 2 H2O + H(+) [RHEA:35963]
  Cofactors: heme
  Location: Membrane; Single-pass membrane protein
  Evidence for the pathway: by similarity
Member: Verruculogen synthase ftmF, gene ftmF, UniProt A1DA64, EC 1.14.11.38
  fumitremorgin B + 2-oxoglutarate + AH2 + 2 O2 = verruculogen + succinate + A + CO2 + H2O [RHEA:35975]
  Cofactors: Fe cation
  Evidence for the pathway: by similarity
Member: Fumitremorgin C monooxygenase ftmG, gene ftmG, UniProt A1DA65, EC 1.14.14.119
  fumitremorgin C + 2 reduced [NADPH--hemoprotein reductase] + 2 O2 = 12alpha,13alpha-dihydroxyfumitremorgin C + 2 oxidized [NADPH--hemoprotein reductase] + 2 H2O + 2 H(+) [RHEA:35967]
  Cofactors: heme
  Location: Membrane; Single-pass membrane protein
  Function: Cytochrome P450 monooxygenase; part of the gene cluster that mediates the biosynthesis of fumitremorgins (FTs), indole alkaloids that carry not only intriguing chemical structures, but also interesting biological and pharmacological activities (PubMed:23109474). Within the pathway, ftmP450-3/ftmG catalyzes the oxidative dehydrogenation of Sb-FTs, fumitremorgin intermediates with single bonds at C-7a and C-8 positions such as fumitremorgin C to produce FTs featuring double bonds at the C-7a and C-8 positions (Db-FTs) such as fumitremorgin P. FtmP450-3/ftmG also facilitates the dihydroxylation of Db-FTs to form FTs with double hydroxy groups at C-7a and C-8 positions (Dh-FTs) such as 7a,8-dihydroxyfumitremorgin C. In an acidic environment, spontaneous oxidation and ring opening of Db-FTs or Dh-FTs leads to the formation of secofumitremorgins (SFs) (By similarity). The biosynthesis of fumitremorgin-type alkaloids begins by condensation of the two amino acids L-tryptophan and L-proline to brevianamide F, catalyzed by the non-ribosomal peptide synthetase ftmPS/ftmA. Brevianamide F is then prenylated by the prenyltransferase ftmPT1/ftmB in the presence of dimethylallyl diphosphate, resulting in the formation of tryprostatin B. The three cytochrome P450 monooxygenases, ftmP450-1/ftmC, ftmP450-2/ftmE and ftmP450-3/ftmG, are responsible for the conversion of tryprostatin B to 6-hydroxytryprostatin B, tryprostatin A to fumitremorgin C and fumitremorgin C to 12,13-dihydroxyfumitremorgin C, respectively. The methyltransferase ftmMT/ftmD then methylates 6-hydroxytryprostatin B to produce tryprostatin A. FtmPT2/ftmH catalyzes the prenylation of 12,13-dihydroxyfumitre-morgin C in the presence of dimethylallyl diphosphate, resulting in the formation of fumitremorgin B. Fumitremorgin B is further converted to verruculogen by ftmOx1/ftmF via the insertion of an endoperoxide bond between the two prenyl moieties. Finally, verruculogen is further converted to fumitremorgin A by the verruculogen prenyltransferase ftmPT3 (Probable).
  Evidence for the pathway: by similarity
Member: 12-alpha,13-alpha-dihydroxyfumitremorgin C prenyltransferase ftmH, gene ftmH, UniProt A1DA66, EC 2.5.1.110
  12alpha,13alpha-dihydroxyfumitremorgin C + dimethylallyl diphosphate = fumitremorgin B + diphosphate [RHEA:35971]
  Evidence for the pathway: by similarity
Member: Verruculogen prenyltransferase ftmPT3, gene ftmPT3, UniProt A1DJ20, EC 2.5.1.107
  verruculogen + dimethylallyl diphosphate = fumitremorgin A + diphosphate [RHEA:35979] PMID:23109474
  Evidence for the pathway: experimental (PMID:23109474)
